4-phenyl-2-propionamidotetraline
Mus musculus, Comparative Toxicogenomics Database, MeSH C114459

Interactions in context:
- 4-phenyl-2-propionamidotetraline inhibits the reaction [Melatonin inhibits the reaction [KL mutant form results in decreased expression of GCLC mRNA]] (PMID 25550330)
- 4-phenyl-2-propionamidotetraline inhibits the reaction [Melatonin inhibits the reaction [KL mutant form results in decreased expression of GCLM mRNA]] (PMID 25550330)
- 4-phenyl-2-propionamidotetraline inhibits the reaction [Melatonin inhibits the reaction [KL mutant form affects the localization of and results in decreased activity of NFE2L2 protein]] (PMID 25550330)
- 4-phenyl-2-propionamidotetraline inhibits the reaction [Melatonin inhibits the reaction [KL mutant form results in decreased phosphorylation of MAPK1 protein]] (PMID 25550330)
- 4-phenyl-2-propionamidotetraline inhibits the reaction [Melatonin inhibits the reaction [KL mutant form results in decreased phosphorylation of MAPK3 protein]] (PMID 25550330)
- 4-phenyl-2-propionamidotetraline binds to and results in decreased activity of MTNR1B protein (PMID 21473625)
